Pathway figure: An Invertebrate Warburg Effect: A Shrimp Virus Achieves Successful Replication by Altering the Host Metabolome via the PI3K-Akt-mTOR Pathway
Paper: An Invertebrate Warburg Effect: A Shrimp Virus Achieves Successful Replication by Altering the Host Metabolome via the PI3K-Akt-mTOR Pathway. Mei-An Su, et al. PLoS Pathog. 2014 Jun;10(6):e1004196. PMC4055789, F6

Caption: For the proteins investigated in this study, red indicates a positive involvement and gray indicates a partial involvement. Blue indicates important upregulated proteins and intermediates from previous studies: Glucose transporter (GLU1) is from Huang et al. , and G6PDH is from Chen et al. . Elevated metabolic pathways are shown in pink. Pathway inhibitors are indicated in black boxes. Dashed lines indicate inferred regulatory mechanisms that were not investigated in the present study.
